Nlrp4a (MGI:MGI:2443697)
Organism: Mus musculus
Type: Gene Ontology causal activity model

Annotated activities:
- Nlrp4a acts causally upstream of or within defense response [PMID 12819136]
- Nlrp4a has no recorded molecular function [GO_REF:0000015]
Other statements:
- Nlrp4a has no recorded location [GO_REF:0000015]